cytochrome-c3 hydrogenase
Rhea reaction RHEA:20625

Enzyme classification: EC 1.12.2.1, cytochrome-c3 hydrogenase
Equation: 2 Fe(III)-[cytochrome c3] + H2 = 2 Fe(II)-[cytochrome c3] + 2 H(+)
Left side:
- 2 x Fe(III)-[cytochrome c3]: GENERIC:11576; reactive part Fe(3+) (CHEBI:29034)
- H2 [dihydrogen]: CHEBI:18276; formula H2, charge 0; SMILES [H][H]
Right side:
- 2 x Fe(II)-[cytochrome c3]: GENERIC:11577; reactive part Fe(2+) (CHEBI:29033)
- 2 x H(+) [hydron]: CHEBI:15378; formula H, charge 1; SMILES [H+]
Reaction SMILES (left to right): [Fe+3].[Fe+3].[H][H]>>[Fe+2].[Fe+2].[H+].[H+]
Status: approved, chemically balanced.
Gene Ontology function: GO:0047806 cytochrome-c3 hydrogenase activity
Cross-references: MetaCyc CYTOCHROME-C3-HYDROGENASE-RXN; KEGG R04015
Specific form of: H2 + A = AH2 (RHEA:12116)

Enzymes curated in Swiss-Prot (12 proteins, 7 organisms):
- Acidithiobacillus ferrooxidans (Thiobacillus ferrooxidans): hoxG, Cytochrome c3 hydrogenase large chain (P80509); hoxK, Cytochrome c3 hydrogenase small chain (P80510)
- Desulfovibrio desulfuricans (strain ATCC 27774 / DSM 6949 / MB): hydA, Periplasmic [NiFe] hydrogenase small subunit (P13061)
- Desulfovibrio multispirans: hydA, Periplasmic [NiFe] hydrogenase small subunit (P13062)
- Megalodesulfovibrio gigas (Desulfovibrio gigas): hydA, Periplasmic [NiFe] hydrogenase small subunit (P12943); hydB, Periplasmic [NiFe] hydrogenase large subunit (P12944)
- Nitratidesulfovibrio vulgaris (strain ATCC 29579 / DSM 644 / CCUG 34227 / NCIMB 8303 / VKM B-1760 / Hildenborough) (Desulfovibrio vulgaris): hynB2, Periplasmic [NiFe] hydrogenase small subunit 2 (P61429); hynB1, Periplasmic [NiFe] hydrogenase small subunit 1 (Q06173)
- Nitratidesulfovibrio vulgaris (strain DSM 19637 / Miyazaki F) (Desulfovibrio vulgaris): hydB, Periplasmic [NiFe] hydrogenase large subunit (P21852); hydA, Periplasmic [NiFe] hydrogenase small subunit (P21853)
- Solidesulfovibrio fructosivorans (Desulfovibrio fructosivorans): hydA, Periplasmic [NiFe] hydrogenase small subunit (P18187); hydB, Periplasmic [NiFe] hydrogenase large subunit (P18188)

Literature: PMID:13745271, PMID:4364940, PMID:10378275, PMID:3546297, PMID:13741672, PMID:7854413
